Tau alters kinesin-cargo interactions through modulation of a PP1-GSK3B signaling pathway
Tau and Axonal Transport Misregulation in Tauopathies. Benjamin Combs, et al. Adv Exp Med Biol. ;1184:81-95. PMC7099581, F4

Tau alters kinesin-cargo interactions through modulation of a PP1-GSK3β signaling pathway. Tau contains a phosphatase-activating domain (PAD) within amino acids 2–18 at the extreme N-terminus of tau (shown in red). Under normal conditions this epitope is obscured allowing for normal kinesin-based transport along the microtubules. In disease conditions tau can undergo a variety of modifications including aggregation or specific phosphorylation events that can aberrantly expose the PAD epitope. In the proposed model, these forms of tau can disrupt normal kinesin-based transport by activating protein phosphatase 1 (PP1). This in turn dephosphorylates an inhibitory phosphate on GSK3β in order to activate it. GSK3β then phosphorylates kinesin light chain inducing a release of cargo and disruption of FAT

Automatic matches of the figure's words to Homo sapiens gene names (unchecked): MAPT, GSK3B, PPL
